Organism: Ralstonia eutropha H16
Source: RegPrecise 3
Regulator type: Transcription factor
Size: 8 genes in 3 operons
Method: comparative genomics reconstruction; positions are relative to the first gene's start codon

Regulated operons:
- tauC2-tauB2-tauD. Site: CTGGCCGAAG-(13)-CTGGCGCAAG at -57 (score 7.4). Genes: tauC2 (H16_B2225): Taurine transport system permease protein TauC; tauB2 (H16_B2226): Taurine transport ATP-binding protein TauB; tauD (H16_B2227): Alpha-ketoglutarate-dependent taurine dioxygenase (EC 1.14.11.17).
- tauA-tauB-tauC. Site: CTGGTCCCAG-(13)-CTGGTCCTAT at -103 (score 8.8). Genes: tauA (H16_B0888): Taurine-binding periplasmic protein TauA; tauB (H16_B0889): Taurine transport ATP-binding protein TauB; tauC (H16_B0890): Taurine transport system permease protein TauC.
- tauX-tauY. Site: CTGGCCCAAG-(13)-CTGGCGCTAC at -113 (score 9.5). Genes: tauX (H16_B1892): Putative small subunit of taurine dehydrogenase; tauY (H16_B1893): Taurine dehydrogenase, large subunit.

Regulon: TauR regulon
Biological process: Taurine utilization
Effector: Taurine
Regulator family: GntR/MocR
Regulator locus tag: H16_B1891
Regulog: TauR - Ralstonia
